VBA1 (SGD:S000004694)
GO-CAM causal activity model. Organism: Saccharomyces cerevisiae S288C.

Annotated activities:
- VBA1 has basic amino acid transmembrane transporter activity [mutant phenotype: PMID 15572352]
- VBA1 acts in basic amino acid transport [mutant phenotype: PMID 15572352]
Other statements:
- VBA1 (located in fungal-type vacuole membrane) [high throughput direct assay: PMID 26928762]